EPHA6: pathway-derived functional interactions
Reactome functional interaction network. Organism: Homo sapiens.

- EPHA6 acts on [activation] CDK5, RHOA.
- EPHA6 is functionally linked, without direction, to [same complex, shared input] BLK, EFNA1, EFNA2, EFNA3, EFNA4, EFNA5, FGR, FYN, HCK, LCK, LYN, SRC, YES1.
- EPHA6 is functionally linked, without direction, to [same complex] ADAM10.
- EPHA6 is functionally linked, without direction, to [shared input] EFNB1, EFNB2, EFNB3, EPHA1, EPHA10, EPHA2, EPHA3, EPHA4, EPHA5, EPHA7, EPHA8, EPHB1, EPHB2, EPHB3, EPHB4, EPHB6.